Reaction: Lysophosphatidic acid(plasmodium,C20:4) + CoA = (5Z,8Z,11Z,14Z)-eicosatetraenoyl-CoA + sn-glycerol 3-phosphate
Not balanced or not checked.
Compounds:
- Lysophosphatidic acid(plasmodium,C20:4) (MNXM1092560; biggM:alpa_pf_20_4)
- CoA (MNXM727276; chebi:57287), C21H32N7O16P3S, charge -4, SMILES CC(C)(COP(=O)([O-])OP(=O)([O-])OC[C@H]1O[C@@H](N2C=NC3=C2N=CN=C3N)[C@H](O)[C@@H]1OP(=O)([O-])[O-])[C@@H](O)C(=O)NCCC(=O)NCCS
- (5Z,8Z,11Z,14Z)-eicosatetraenoyl-CoA (MNXM1104493; chebi:57368), C41H62N7O17P3S, charge -4, SMILES CCCCC/C=C\C/C=C\C/C=C\C/C=C\CCCC(=O)SCCNC(=O)CCNC(=O)[C@H](O)C(C)(C)COP(=O)([O-])OP(=O)([O-])OC[C@H]1O[C@@H](N2C=NC3=C2N=CN=C3N)[C@H](O)[C@@H]1OP(=O)([O-])[O-]
- sn-glycerol 3-phosphate (MNXM66; chebi:57597), C3H7O6P, charge -2, SMILES O=P([O-])([O-])OC[C@H](O)CO

The same reaction in each source database:
- BiGG: Coenzyme A + Lysophosphatidic acid(plasmodium,C20:4) = Glycerol 3-phosphate + C20:4-CoA

Names: Glycerol-3-phosphate acyl transferase(C20:4)

Source identifiers: BiGG GPAM_pf_20_4
MetaNetX MNXR157904
